Curated chemical-gene interactions, Comparative Toxicogenomics Database
Organism: Cricetinae

Interactions in context:
- the compound inhibits the reaction [EGF protein results in increased phosphorylation of RPS6KB1 protein] (PMID 11959800)
- the compound inhibits the reaction [Histamine results in increased phosphorylation of RPS6KB1 protein] (PMID 11959800)

Compound: 2-(2-amino-3-methoxyphenyl)-4H-1-benzopyran-4-one (MeSH C093973)
